Caption: Model of the sensorimotor control with time-delay estimation and sensory states predictor. The Plant Box symbolizes a higher level of a sensorimotor system such as the eye, associated muscles, sensors, responses, goals and objectives (e.g., minimize retinal slip in VOR). The Controller Box is the neural network responsible for achieving the required task in an “optimal” way. Delay Estimator is the circuit we are proposing as the brain, or a sensorimotor systems to estimate time delay in a sensory and motor pathway. Sate Predictor is where current and “future” sensory states are estimated and predicted, respectively, based on the estimated current time delay. The “r(t)” is the desired goal, or in the language of control theory, the reference trajectory. The “e(t)” is the error difference between the desired sensory state and predicted sensory state . The “u(t)” are the motor commands to muscles or effector organs. The x(t − τ) are the delayed sensory states. The “x(t)” is the actual sensory state. Finally, “τ” is the time delay that could either be a natural time delay or a consequence of damage or disease
Paper: Sensorimotor control: computing the immediate future from the delayed present. Arman Sargolzaei, et al. BMC Bioinformatics. 2016;17(Suppl 7):245. PMC4965729, F1
Pathway figure: Model of the sensorimotor control with time-delay estimation and sensory states predictor
